EC 4.2.2.27: pectin monosaccharide-lyase (BRENDA)

Pedrolli, D.B.; Carmona, E.C. Purification and characterization of a unique pectin lyase from Aspergillus giganteus able to release unsaturated monogalacturonate during pectin degradation (2014), Enzyme Res., 2014, 353915 .
Organisms: Aspergillus giganteus, Aspergillus giganteus CCT 3232
Substrates and products: (1,4-alpha-D-galacturonosyl methyl ester)n -> (1,4-alpha-D-galacturonosyl methyl ester)n-1 + 4-deoxy-6-O-methyl-L-threo-hex-4-enopyranuronate (the enzyme acts on the non-reducing end of methyl-esterified polygalacturonan, releasing either 4-deoxy-L-threo-hex-4-enopyranuronate or 4-deoxy-6-O-methyl-L-threo-hex-4-enopyranuronate. It is able to act on substrates as short as a disaccharide, and is active on substrates with degrees of methyl esterification ranging between 34% and 90%. The enzyme is able to digest apple pectin and citrus pectins with different degrees of methyl esterification) [Aspergillus giganteus, Aspergillus giganteus CCT 3232]
Cofactors: NAD+ (the enzyme binds an NAD+ cofactor) [Aspergillus giganteus]
Metals and ions: Ba2+ (2 mM, 1.32fold activation) [Aspergillus giganteus]; Ca2+ (2 mM, 1.07fold activation) [Aspergillus giganteus]; Co2+ (the enzyme is stimulated by divalent cations, with Co2+ having the strongest effect. 2 mM, 1.54fold activation) [Aspergillus giganteus]; Mg2+ (2 mM, 1.26fold activation) [Aspergillus giganteus]; NaCl (2 mM, 1.1fold activation) [Aspergillus giganteus]; Pb2+ (2 mM, 1.35fold activation) [Aspergillus giganteus]; Zn2+ (2 mM, 1.17fold activation) [Aspergillus giganteus]
Inhibitors (-): 2-mercaptoethanol (2 mM, 21% inhibition) [Aspergillus giganteus]; EDTA (2 mM, 14% inhibition) [Aspergillus giganteus]; iodoacetic acid (2 mM, 25% inhibition) [Aspergillus giganteus]; PMSF (2 mM, 33% inhibition) [Aspergillus giganteus]; SDS (2 mM, 94% inhibition) [Aspergillus giganteus]
KM: Km for citrus pectin with methylation degree of the carboxyl groups of pectin: 4.9 mg/ml. Km for citrus pectin with methylation degree of the carboxyl groups of pectin: 4.6 mg/ml [Aspergillus giganteus]
Molecular weight: 63000 Da (gel filtration) [Aspergillus giganteus]; 71000 Da (SDS-PAGE) [Aspergillus giganteus]
pH optimum: 8.5 [Aspergillus giganteus]
pH range: 7-9 (pH 7.0: about 45% of maximal activity, pH 9.0: about 55% of maximal activity) [Aspergillus giganteus]
Temperature optimum: 50 °C [Aspergillus giganteus]
Temperature range: 35-60 °C (35°C: about 50% of maximal activity, 60°C: about 45% of maximal activity) [Aspergillus giganteus]
pH stability: 3-7 (4°C, 24 h, the enzyme solutions keeps more than 90% lyase activity after 24 h) [Aspergillus giganteus]
Thermal stability: 40 °C (15 min,in the absence of substrate, 30% loss of activity) [Aspergillus giganteus]; 50 °C (half-life: 9 min) [Aspergillus giganteus]
Names used: exo-pectin lyase [Aspergillus giganteus]; PLIII [Aspergillus giganteus]